toll-interacting protein
KEGG ortholog K05402
Symbol: TOLLIP

[Pathways]
  Toll-like receptor signaling pathway (map04620)

[Functional classification]
  KEGG Orthology (KO) > Brite Hierarchies > Protein families: signaling and cellular processes > Exosome
  Exosome > Exosomal proteins > Exosomal proteins of colorectal cancer cells
  Exosome > Exosomal proteins > Exosomal proteins of bladder cancer cells

[Genes in model organisms]
  Homo sapiens (human): TOLLIP
  Mus musculus (house mouse): Tollip
  Caenorhabditis elegans (nematode): tli-1
  Rattus norvegicus (rat): Tollip
  Danio rerio (zebrafish): tollip
